YLR227W-B (SGD:S000007376)
GO-CAM causal activity model. Organism: Saccharomyces cerevisiae S288C.

Annotated activities:
- YLR227W-B has DNA-directed DNA polymerase activity [PMID 9582191]
- YLR227W-B has RNA binding [PMID 9582191]
- YLR227W-B has RNA nuclease activity [PMID 9582191]
- YLR227W-B has RNA-directed DNA polymerase activity [PMID 9582191]
- YLR227W-B acts in retrotransposition [PMID 9582191]
- YLR227W-B has peptidase activity [PMID 9582191]
- YLR227W-B has zinc ion binding [PMID 30358795]
Other statements:
- YLR227W-B (located in nucleus) [PMID 9448009]
- YLR227W-B (located in retrotransposon nucleocapsid) [PMID 9582191]